RAB2B (RAB2B, member RAS oncogene family)
Signalling relations curated in SPIKE. Organism: Homo sapiens.

Member of: Rab GTPases (family)